Epidermis, root
Arabidopsis thaliana, GreenCells

Tissue: root

Published markers (1):
- ATML1 (Homeobox-leucine zipper family protein / lipid-binding START domain-containing protein): ATML1; https://doi.org/10.1016/j.molp.2019.04.004
